Murid betaherpesvirus 1 ribonucleoside-diphosphate reductase
KEGG ortholog K12970
Symbol: M45
EC: 1.17.4.1

Pathways
Cytosolic DNA-sensing pathway (map04623)

Functional classification
KEGG Orthology (KO) > Brite Hierarchies > Viral protein families > Viral proteins
Enzymes > 1. Oxidoreductases > 1.17  Acting on CH or CH2 groups > 1.17.4  With a disulfide as acceptor > 1.17.4.1  ribonucleoside-diphosphate reductase
Viral proteins > dsDNA viruses > Other herpesvirus

References
Brune W et al. A ribonucleotide reductase homolog of cytomegalovirus and endothelial cell tropism. Science 291:303-5 (2001) doi:10.1126/science.291.5502.303
